Damaging, Red blood cells; hemolysis leads to Increase, Liver and splenic hemosiderosis
Key event relationship 277, AOP-Wiki
Upstream event: Damaging, Red blood cells; hemolysis
Downstream event: Increase, Liver and splenic hemosiderosis

Part of:
- Oxidation of iron in hemoglobin leading to hematotoxicity (AOP 31)